A mathematical model


Rules and equations
- d(Aisf)/dt = (PSa / Visf * (Ap - Aisf) - Ga2b / Visf * Aisf + Gb2a / Visf * Bisf) * 0.0166667
- Aout = Ap
- d(Bp)/dt = (Fp / Vp * Bp * (-1) + PSb / Vp * (Bisf - Bp)) * 0.0166667
- d(Bisf)/dt = (PSb / Visf * (Bp - Bisf) + Ga2b / Visf * Aisf - Gb2a / Visf * Bisf) * 0.0166667
- Bout = Bp
- Qa = (Vp * Ap + Visf * Aisf) * 1000
- Qb = (Vp * Bp + Visf * Bisf) * 1000
- Qtotal = (Vp * (Ap + Bp) + Visf * (Aisf + Bisf)) * 1000
- d(Qintegral)/dt = Fp * (Ain - Aout - Bout) * 16.6667
- d(S2_in)/dt = Ain * time
- d(S2_out)/dt = (Aout + Bout) * time
- d(Area_in)/dt = Ain
- d(Area_out)/dt = Aout + Bout
- Tbar_in = {S2_in / Area_in if Area_in > 0; otherwise 0}
- Tbar_out = {S2_out / Area_out if Area_out > 0; otherwise 0}
- Tbar_sys = Tbar_out - Tbar_in
- 0 = 0 - (Fp / Vp * (delay(Ain, time - t__max) - ssAp) + PSa / Vp * (ssAisf - ssAp))
- 0 = 0 - (Fp / Vp * ssBp * (-1) + PSb / Vp * (ssBisf - ssBp))
- 0 = 0 - (PSa / Visf * (ssAp - ssAisf) - Ga2b / Visf * ssAisf + Gb2a / Visf * ssBisf)
- 0 = 0 - (PSb / Visf * (ssBp - ssBisf) + Ga2b / Visf * ssAisf - Gb2a / Visf * ssBisf)
- d(Ap)/dt = (Fp / Vp * (Ain - Ap) + PSa / Vp * (Aisf - Ap)) * 0.0166667

Parameters
Ain mM; ssBp mM; ssBisf mM; Aisf0 = 0 mM; Bp mM; Bp0 = 0 mM; Bisf mM; S2_in = 0 mM*sec^2; Ap0 = 0 mM; Gb2a = 0 ml/(g*min); ssAp mM; Qintegral nmol/g
Visf = 0.15 ml/g; Ga2b = 1 ml/(g*min); Ap mM; PSb = 3 ml/(g*min); PSa = 3 ml/(g*min); Area_out = 0 mM*sec; Vp = 0.05 ml/g; Area_in = 0 mM*sec; ssAisf mM; S2_out = 0 mM*sec^2; Aisf mM; Bisf0 = 0 mM
Fp = 1 ml/(g*min)

Initial assignments
- Bp = Bp0
- Bisf = Bisf0
- Qintegral = (Vp * (Ap0 + Bp0) + Visf * (Aisf0 + Bisf0)) * 1000
- Ap = Ap0
- Aisf = Aisf0

This is Comp2FlowExchangeReaction_0 (Physiome JSim model).



MODEL NUMBER: 0248 MODEL NAME: Comp2FlowExchangeReaction SHORT DESCRIPTION: Model with two species A and B, with flow in a plasma compartment and exchange with an interstitial fluid compartment with A converting to B reversibly. END OF MODEL DIAGRAM: +-----------------+ Fp*Ain ---> ---> Fp*Aout, Aout=Ap | ---> Fp*Bout, Bout=Bp | | | A1 B1 | | ^ ^ Vp | +---|--------|----+ | PSa |PSb +---|--------|----+ | v v | | A2<----->B2 | | Ga2b-> | | <-Gb2a | | Visf | +-----------------+
DETAILED DESCRIPTION:
This is a two compartment model (plasma and isf) exchange model with flow in the plasma compartment. Both spaces are instantaneously well mixed. A and B reversibly convert to each other in the isf space. The isf space can also be used as a cell space. Flow, Fp, and exchange rates, PSa and PSb, have the same units, ml/(g*min) (milliliters per minute per gram of tissue). These units are used in the physiological terminology to relate them to fluxes per gram of tissue. The conversion rates have the same units, ml/(g*min). Ga2b is the conversion rate of A going to B, and Gb2a is the conversion rate of B becoming A. The steady state solutions for constant inflow of A are solved implicitly, using the final value of the input concentration (assumed to have been constant).
KEY WORDS:
Course, compartment, compartmental, tutorial, exchange, multiple compartments, flux, steady state, reaction, conversion, flow, implicit equations
REFERENCES: None.
REVISION HISTORY:
JSim SOFTWARE COPYRIGHT AND REQUEST FOR ACKNOWLEDGMENT OF USE:
JSim software was developed with support from NIH grants HL088516, and HL073598. Please cite these grants in any publication for which this software is used and send one reprint of published abstracts or articles to the address given below. Academic use is unrestricted. Software may be copied so long as this copyright notice is included.
Contact Information:
The National Simulation Resource, Director J. B. Bassingthwaighte, Department of Bioengineering, University of Washington, Seattle, WA 98195-5061